Peptidoglycan biosynthesis in Exiguobacterium artemiae (strain DSM 17290 / CCUG 55495 / CIP 109462 / JCM 13490 / 255-15) (Exiguobacterium sibiricum)

Class: Cell wall biogenesis

Member: UDP-N-acetylenolpyruvoylglucosamine reductase, gene murB (Exig_0552), UniProt B1YJK3, EC 1.3.1.98
  UDP-N-acetyl-alpha-D-muramate + NADP(+) = UDP-N-acetyl-3-O-(1-carboxyvinyl)-alpha-D-glucosamine + NADPH + H(+) [RHEA:12248]
  Cofactors: FAD
  Location: Cytoplasm
  Function: Cell wall formation.
  Evidence for the pathway: by sequence model
Member: UDP-N-acetylmuramate--L-alanine ligase, gene murC (Exig_2249), UniProt B1YKE8, EC 6.3.2.8
  UDP-N-acetyl-alpha-D-muramate + L-alanine + ATP = UDP-N-acetyl-alpha-D-muramoyl-L-alanine + ADP + phosphate + H(+) [RHEA:23372]
  Location: Cytoplasm
  Function: Cell wall formation.
  Evidence for the pathway: by sequence model
Member: UDP-N-acetylmuramoylalanine--D-glutamate ligase, gene murD (Exig_1962), UniProt B1YIT8, EC 6.3.2.9
  UDP-N-acetyl-alpha-D-muramoyl-L-alanine + D-glutamate + ATP = UDP-N-acetyl-alpha-D-muramoyl-L-alanyl-D-glutamate + ADP + phosphate + H(+) [RHEA:16429]
  Location: Cytoplasm
  Function: Cell wall formation. Catalyzes the addition of glutamate to the nucleotide precursor UDP-N-acetylmuramoyl-L-alanine (UMA).
  Evidence for the pathway: by sequence model
Member: UDP-N-acetylglucosamine--N-acetylmuramyl-(pentapeptide) pyrophosphoryl-undecaprenol N-acetylglucosamine transferase, gene murG (Exig_1961), UniProt B1YIT7, EC 2.4.1.227
  di-trans,octa-cis-undecaprenyl diphospho-N-acetyl-alpha-D-muramoyl-L-alanyl-D-glutamyl-meso-2,6-diaminopimeloyl-D-alanyl-D-alanine + UDP-N-acetyl-alpha-D-glucosamine = di-trans,octa-cis-undecaprenyl diphospho-[N-acetyl-alpha-D-glucosaminyl-(1->4)]-N-acetyl-alpha-D-muramoyl-L-alanyl-D-glutamyl-meso-2,6-diaminopimeloyl-D-alanyl-D-alanine + UDP + H(+) [RHEA:31227]
  Location: Cell membrane; Peripheral membrane protein; Cytoplasmic side
  Function: Cell wall formation. Catalyzes the transfer of a GlcNAc subunit on undecaprenyl-pyrophosphoryl-MurNAc-pentapeptide (lipid intermediate I) to form undecaprenyl-pyrophosphoryl-MurNAc-(pentapeptide)GlcNAc (lipid intermediate II).
  Evidence for the pathway: by sequence model
Member: Glutamate racemase, gene murI (Exig_2153), UniProt B1YJW7, EC 5.1.1.3
  L-glutamate = D-glutamate [RHEA:12813]
  Function: Provides the (R)-glutamate required for cell wall biosynthesis.
  Evidence for the pathway: by sequence model
